GRAP2
Organism: Homo sapiens
Identifier: Q6FHA6

Regulation collected from pathway and interaction resources:
1. LAT (Linker for activation of T-cells family member 1) acts on GRAP2 [TCRcuration; PMID 10021361, 15219999, 23109003]
2. CD28 (T-cell-specific surface glycoprotein CD28) acts on GRAP2 [TCRcuration; PMID 10820259, 23109003]

NetPath pathways: T Cell Receptor (TCR)